Data on one enzyme class from the literature (BRENDA) (part 9 of 9)
Reaction: Hydrolysis of (1->4)-beta-D-glucosidic linkages in cellulose and cellotetraose, releasing cellobiose from the non-reducing ends of the chains

Enzyme: EC 3.2.1.91: cellulose 1,4-beta-cellobiosidase (non-reducing end).
Names used:
- cellobiohydrolase I; Trichoderma viride, Trichoderma sp., Trichocladium griseum, Clitocybe nuda, Infundibulicybe gibba, Clitopilus prunulus, Chlorophyllum molybdites, Sarcoscypha occidentalis, Irpex lacteus, Trichoderma reesei, Aspergillus niger, Talaromyces pinophilus, Trichoderma virens, Trichoderma longibrachiatum, Thermoascus aurantiacus [Tatsumi 2006, Zhang 2006, Takashima 2007, Edwards 2008, Toda 2008, Gao 2010, Medve 1997, Medve 1998, Hall 2011, Du 2018, Nakabayashi 2019, Wahab 2019, Tegl 2016, Xin 2015]
- cellobiohydrolase II; Trichoderma sp., Irpex lacteus, Trichoderma reesei [Zhang 2006, Toda 2008, Gao 2010, Boonvitthya 2013, Medve 1997, Kleman-Leyer 1996]
- Celluclast 1.5 (commercial preparation containing a broad spectrum of cellulolytic enzyme activities, most notably cellobiohydrolases and endo-1,4-alpha-glucanases); Trichoderma reesei [Rosgaard 2007]
- Cellulase; Phanerodontia chrysosporium [Howard 2005a, Howard 2005b]
- Cellulase (ambiguous); Trichoderma reesei [Juhasz 2005]
- Cex; Cellulomonas fimi [Duncan 2005]
- Csac_1078; Caldicellulosiruptor saccharolyticus [Xu 2015]
- Ex-1; Irpex lacteus [Toda 2005, Toda 2008]
- Ex-4; Irpex lacteus [Toda 2008]
- exo-1,4-beta-D-glucan cellobiohydrolase; Neocallimastix patriciarum [Wang 2013]
- exo-1,4-beta-D-glucanase; Trichocladium griseum [Takashima 2007]
- exo-beta-1,4-cellobiohydrolase; Streptomyces coelicolor [Lee 2018]
- exo-cellobiohydrolase; Thermobifida fusca [Yu 2007]
- exocellulase; Thermobifida fusca [Vuong 2009a, Vuong 2009b]
- exocellulase E3; Thermobifida fusca [Barr 1996]
- exoglucanase; Xanthomonas oryzae pv. oryzae [Tayi 2018]
- GH5 (the GH5 domain is a cellobiohydrolase that lacks beta-glucosidase activity); Caldicellulosiruptor saccharolyticus [Park 2011]
- glucanase; Thermoascus aurantiacus [Xin 2015]
- Huta_2387 (locus name); Halorhabdus utahensis [Zhang 2011]
- nonreducing end-acting cellobiohydrolase; Trichoderma reesei [Christensen 2018]
- oligosaccharide-specific cellobiohydrolase; Thermothielavioides terrestris [Woon 2016b]
- PSCase; Trichoderma reesei [Boonvitthya 2013]
- SCO6546; Streptomyces coelicolor [Lee 2018]
- Ta Cel7A; Thermoascus aurantiacus [Xin 2015]
- THITE_126432; Thermothielavioides terrestris [Woon 2016a]
- TTCBH6B; Thermothielavioides terrestris [Woon 2016b]

References:
[Howard 2005a] Howard, R.L. Cloning and expression of Phanerochaete chrysosporium cellobiohydrolase (cbhl.2) (2005), Afr. J. Biotechnol., 4, 1180-1184.
[Howard 2005b] Howard, R.L. Refolding and characterization of a heterologous expressed Phanerochaete chrysosporium cellobiohydrolase (CBHl.2) (2005), Afr. J. Biotechnol., 4, 1185-1188.
[Duncan 2005] Duncan, G.; Tarling, C.A.; Bingle, W.H.; Nomellini, J.F.; Yamage, M.; Dorocicz, I.R.; Withers, S.G.; Smit, J. Evaluation of a new system for developing particulate enzymes based on the surface (S)-layer protein (RsaA) of Caulobacter crescentus: fusion with the beta-1,4-glycanase (Cex) from the cellulolytic bacterium Cellulomonas fimi yields a robust, catalytically active product (2005), Appl. Biochem. Biotechnol., 127, 95-110.
[Toda 2005] Toda, H.; Takada, S.; Amano, Y.; Kanda, T.; Okazaki, M.; Shimosaka, M. Expression of a cellobiohydrolase cDNA from the white rot fungus Irpex lacteus in Aspergillus oryzae (2005), J. Appl. Glycosci., 52, 23-26.
[Juhasz 2005] Juhasz, T.; Szengyel, Z.; Reczey, K.; Siika-Aho, M.; Viikari, L. Characterization of cellulases and hemicellulases produced by Trichoderma reesei on various carbon sources (2005), Process Biochem., 40, 3519-3525.
[Tatsumi 2006] Tatsumi, H.; Katano, H.; Ikeda, T. Kinetic analysis of enzymatic hydrolysis of crystalline cellulose by cellobiohydrolase using an amperometric biosensor (2006), Anal. Biochem., 357, 257-261.
[Zhang 2006] Zhang, Y.H.; Lynd, L.R. A functionally based model for hydrolysis of cellulose by fungal cellulase (2006), Biotechnol. Bioeng., 94, 888-898.
[Rosgaard 2007] Rosgaard, L.; Pedersen, S.; Langston, J.; Akerhielm, D.; Cherry, J.R.; Meyer, A.S. Evaluation of minimal Trichoderma reesei cellulase mixtures on differently pretreated Barley straw substrates (2007), Biotechnol. Prog., 23, 1270-1276.
[Takashima 2007] Takashima, S.; Ohno, M.; Hidaka, M.; Nakamura, A.; Masaki, H.; Uozumi, T. Correlation between cellulose binding and activity of cellulose-binding domain mutants of Humicola grisea cellobiohydrolase 1 (2007), FEBS Lett., 581, 5891-5896.
[Yu 2007] Yu, L.; Gray, B.N.; Rutzke, C.J.; Walker, L.P.; Wilson, D.B.; Hanson, M.R. Expression of thermostable microbial cellulases in the chloroplasts of nicotine-free tobacco (2007), J. Biotechnol., 131, 362-369.
[Edwards 2008] Edwards, I.P.; Upchurch, R.A.; Zak, D.R. Isolation of fungal cellobiohydrolase I genes from sporocarps and forest soils by PCR (2008), Appl. Environ. Microbiol., 74, 3481-3489.
[Toda 2008] Toda, H.; Nagahata, N.; Amano, Y.; Nozaki, K.; Kanda, T.; Okazaki, M.; Shimosaka, M. Gene cloning of cellobiohydrolase II from the white rot fungus Irpex lacteus MC-2 and its expression in Pichia pastoris (2008), Biosci. Biotechnol. Biochem., 72, 3142-3147.
[Vuong 2009a] Vuong, T.V.; Wilson, D.B. Processivity, synergism, and substrate specificity of Thermobifida fusca Cel6B (2009), Appl. Environ. Microbiol., 75, 6655-6661.
[Gao 2010] Gao, D.; Chundawat, S.P.; Krishnan, C.; Balan, V.; Dale, B.E. Mixture optimization of six core glycosyl hydrolases for maximizing saccharification of ammonia fiber expansion (AFEX) pretreated corn stover (2010), Biores. Technol., 101, 2770-2781.
[Vuong 2009b] Vuong, T.V.; Wilson, D.B. The absence of an identifiable single catalytic base residue in Thermobifida fusca exocellulase Cel6B (2009), FEBS J., 276, 3837-3845.
[Barr 1996] Barr, B.K.; Hsieh, Y.L.; Ganem, B.; Wilson, D.B Identification of two functionally different classes of exocellulases (1996), Biochemistry, 35, 586-592.
[Park 2011] Park, J.I.; Kent, M.S.; Datta, S.; Holmes, B.M.; Huang, Z.; Simmons, B.A.; Sale, K.L.; Sapra, R. Enzymatic hydrolysis of cellulose by the cellobiohydrolase domain of CelB from the hyperthermophilic bacterium Caldicellulosiruptor saccharolyticus (2011), Biores. Technol., 102, 5988-5994.
[Boonvitthya 2013] Boonvitthya, N.; Bozonnet, S.; Burapatana, V.; ODonohue, M.J.; Chulalaksananukul, W. Comparison of the heterologous expression of Trichoderma reesei endoglucanase II and cellobiohydrolase II in the yeasts Pichia pastoris and Yarrowia lipolytica (2013), Mol. Biotechnol., 54, 158-169.
[Wang 2013] Wang, H.C.; Chen, Y.C.; Huang, C.T.; Hseu, R.S. Cloning and characterization of a thermostable and pH-stable cellobiohydrolase from Neocallimastix patriciarum J11 (2013), Protein Expr. Purif., 90, 153-159.
[Xu 2015] Xu, H.; Han, D.; Xu, Z. Expression of heterologous cellulases in Thermotoga sp. strain RQ2 (2015), Biomed Res. Int., 2015, 304523.
[Woon 2016a] Woon, J.; Mackeen, M.M.; Sudin, A.; Mahadi, N.; Illias, R.; Murad, A.; Bakar, F. Production of an oligosaccharide-specific cellobiohydrolase from the thermophilic fungus Thielavia terrestris (2016), Biotechnol. Lett., 38, 825-832.
[Zhang 2011] Zhang, T.; Datta, S.; Eichler, J.; Ivanova, N.; Axen, S.D.; Kerfeld, C.A.; Chen, F.; Kyrpides, N.; Hugenholtz, P.; Cheng,J.-F.; Sale, K.L.; Simmons, B.; Rubin, E. Identification of a haloalkaliphilic and thermostable cellulase with improved ionic liquid tolerance (2011), Green Chem., 13, 2083.
[Lee 2018] Lee, C.R.; Chi, W.J.; Lim, J.H.; Dhakshnamoorthy, V.; Hong, S.K. Expression and characterization of the processive exo-beta-1,4-cellobiohydrolase SCO6546 from Streptomyces coelicolor A(3) (2018), J. Basic Microbiol., 58, 310-321 .
[Medve 1997] Medve, J. Isotherms for adsorption of cellobiohydrolase 1 and II from trichoderma reesei on microcrystalline cellulose (1997), Appl. Biochem. Biotechnol., 66, 39-56 .
[Kleman-Leyer 1996] Kleman-Leyer, K.; Siika-Aho, M.; Teeri, T.; Kent Kirk, T. The cellulases endoglucanase I and cellobiohydrolase II of Trichoderma reesei act synergistically to solubilize native cotton cellulose but not to decrease its molecular size (1996), Appl. Environ. Microbiol., 62, 2883-2887 .
[Medve 1998] Medve, J.; Karlsson, J.; Lee, D.; Tjerneld, F. Hydrolysis of microcrystalline cellulose by cellobiohydrolase I and endoglucanase II from Trichoderma reesei Adsorption, sugar production pattern, and synergism of the enzymes (1998), Biotechnol. Bioeng., 59, 621-634 .
[Hall 2011] Hall, M.; Rubin, J.; Behrens, S.; Bommarius, A. The cellulose-binding domain of cellobiohydrolase Cel7A from Trichoderma reesei is also a thermostabilizing domain (2011), J. Biotechnol., 155, 370-376 .
[Du 2018] Du, J.; Zhang, X.; Li, X.; Zhao, J.; Liu, G.; Gao, B.; Qu, Y. The cellulose binding region in Trichoderma reesei cellobiohydrolase I has a higher capacity in improving crystalline cellulose degradation than that of Penicillium oxalicum (2018), Biores. Technol., 266, 19-25 .
[Christensen 2018] Christensen, S.J.; Kari, J.; Badino, S.F.; Borch, K.; Westh, P. Rate-limiting step and substrate accessibility of cellobiohydrolase Cel6A from Trichoderma reesei (2018), FEBS J., 285, 4482-4493 .
[Tayi 2018] Tayi, L.; Kumar, S.; Nathawat, R.; Haque, A.S.; Maku, R.V.; Patel, H.K.; Sankaranarayanan, R.; Sonti, R.V. A mutation in an exoglucanase of Xanthomonas oryzae pv. oryzae, which confers an endo mode of activity, affects bacterial virulence, but not the induction of immune responses, in rice (2018), Mol. Plant Pathol., 19, 1364-1376 .
[Nakabayashi 2019] Nakabayashi, M.; Kamachi, S.; Malle, D.; Yanamoto, T.; Kishishita, S.; Fujii, T.; Inoue, H.; Ishikawa, K. Construction of thermostable cellobiohydrolase I from the fungus Talaromyces cellulolyticus by protein engineering (2019), Protein Eng. Des. Sel., 32, 33-40 .
[Wahab 2019] Wahab, A.F.F.A.; Abdul Karim, N.A.; Ling, J.G.; Hasan, N.S.; Yong, H.Y.; Bharudin, I.; Kamaruddin, S.; Abu Bakar, F.D.; Murad, A.M.A. Functional characterisation of cellobiohydrolase I (Cbh1) from Trichoderma virens UKM1 expressed in Aspergillus niger (2019), Protein Expr. Purif., 154, 52-61 .
[Tegl 2016] Tegl, G.; Oehlknecht, C.; Vielnascher, R.; Rollett, A.; Hofinger-Horvath, A.; Kosma, P.; Guebitz, G. Cellobiohydrolases produce different oligosaccharides from chitosan (2016), Biomacromolecules, 17, 2284-2292 .
[Woon 2016b] Woon, J.; Mackeen, M.; Sudin, A.; Mahadi, N.; Illias, R.; Murad, A.; Bakar, F. Production of an oligosaccharide-specific cellobiohydrolase from the thermophilic fungus Thielavia terrestris (2016), Biotechnol. Lett., 38, 825-832 .
[Xin 2015] Xin, D.; Ge, X.; Sun, Z.; Viikari, L.; Zhang, J. Competitive inhibition of cellobiohydrolase I by manno-oligosaccharides (2015), Enzyme Microb. Technol., 68, 62-68 .